Organism: Geobacter lovleyi SZ
Source: RegPrecise 3
Regulator type: Transcription factor
Regulation mode: activator
Size: 7 genes in 5 operons
Method: comparative genomics reconstruction; positions are relative to the first gene's start codon

Regulated operons:
- COG2006. Site: TCATGACCGGCATCATGA at -288 (score 4.6). Genes: COG2006 (Glov_3209): Iron-sulfur cluster-binding protein.
- COG1917. Site: GTTTGACCTGTATCAAGG at -83 (score 4.9). Genes: COG1917 (Glov_2960): hypothetical protein.
- SSF140683-frdX2-COG3945. Site: GCATGACTGCGGTCAAAA at -187 (score 4.7). Genes: SSF140683 (Glov_2648): SP0561-like superfamily hypothetical protein; frdX2 (Glov_2649): Ferredoxin fused to uncharacterized domain; COG3945 (Glov_2650): Hemerythrin HHE cation binding domain hypothetical protein.
- SSF140683. Sites: GCATGACGTATGTCAATT at -120 (score 4.5); TATTGATTCAGATCAAAC at -74 (score 4.6). Genes: SSF140683 (Glov_0219): SP0561-like superfamily hypothetical protein.
- ygbA. Site: TTTTGACCGTTGTCATGC at -51 (score 4.5). Genes: ygbA (Glov_3448): hypothetical protein involved in nitrosative stress.

Regulon: HcpR regulon
Biological process: Nitrosative stress response
Effector: Nitric oxide
Regulator family: CRP
Regulator locus tag: Glov_2803
Regulog: HcpR - Desulfuromonadales
